Reaction catalysed:
- anthranilate + benzoyl-CoA = N-benzoylanthranilate + CoA
Rhea reactions: anthranilate + benzoyl-CoA = N-benzoylanthranilate + CoA (RHEA:21600)
Pathways recorded on its proteins:
- Phytoalexin biosynthesis; methoxydianthramide B biosynthesis (3)

Swiss-Prot proteins (3 in 1 organisms):
- Dianthus caryophyllus (Carnation) (Clove pink): HCBT1 (O24645), HCBT2 (O23917), HCBT3 (O23918)

This is EC 2.3.1.144, anthranilate N-benzoyltransferase.
Class: Transferases (EC 2.-.-.-) > Acyltransferases (EC 2.3.-.-) > Transferring groups other than amino-acyl groups (EC 2.3.1.-)
Comments:
- Cinnamoyl-CoA, 4-coumaroyl-CoA and salicyloyl-CoA can act as donors, more slowly.
- Involved in the biosynthesis of phytoalexins.
